Pathway figure: Gibbs energy profiles (in kcal mol−1) of the second C–C coupling process catalyzed by Pd–Ag–K species along pathway III
Paper: Unraveling the role of counter-cations in Pd-catalyzed carboxylic acid C–H activation. Zhewei Li, et al. Chem Sci. 2025 Oct 10;16(45). PMC12531827, F7

Caption: The Gibbs energy profiles (in kcal mol−1) of the second C–C coupling process catalyzed by Pd–Ag–K species along pathway III
